Type: protein
Organism: Homo sapiens

Targets:
1. [this protein] up-regulates Differentiation (phenotype) (indirect). PMID 15861399
2. [this protein] up-regulates Proliferation (phenotype) (indirect). PMID 15861399
3. [this protein] up-regulates Survival (phenotype) (indirect). PMID 15861399
4. [this protein] up-regulates the activity of [this protein] by binding. PMID 15861399
5. [this protein] up-regulates NR5A1 by binding. PMID 11518799
6. [this protein] represses the expression of NR3C1 by binding. PMID 9162033
7. [this protein] increases the expression of ARG1 by transcriptional regulation (indirect). PMID 20711410
8. [this protein] increases the expression of ARG2 by transcriptional regulation (indirect). PMID 20711410
9. [this protein] increases the expression of KLK3 by transcriptional regulation. PMID 20069563
10. [this protein] increases the expression of NAT1 by transcriptional regulation (indirect). PMID 17210686
11. [this protein] increases the expression of NKX3-1 by transcriptional regulation. PMID 16697957
12. [this protein] increases the expression of SCN9A by transcriptional regulation. PMID 24493753
13. [this protein] increases the expression of TMPRSS2 by transcriptional regulation. PMID 21761340, PMID 24505269, PMID 20308527
14. [this protein] increases the expression of UBE2C by transcriptional regulation. PMID 19632176
15. [this protein] represses the expression of AKR1C3 by transcriptional regulation (indirect). PMID 22971343
16. [this protein] represses the expression of BTG1 by transcriptional regulation (indirect). PMID 16281084
17. [this protein] represses the expression of BTG2 by transcriptional regulation (indirect). PMID 16281084
18. [this protein] represses the expression of CDKN1A by transcriptional regulation (indirect). PMID 16281084
19. [this protein] represses the expression of CLK3 by transcriptional regulation (indirect). PMID 16281084
20. [this protein] represses the expression of CRH by transcriptional regulation. PMID 16446741
21. [this protein] represses the expression of CTNNB1 by transcriptional regulation (indirect). PMID 11916967
22. [this protein] represses the expression of CYP7B1 by transcriptional regulation (indirect). PMID 16630558
23. [this protein] represses the expression of NRAS by transcriptional regulation (indirect). PMID 16281084
24. [this protein] represses the expression of SEPTIN7 by transcriptional regulation (indirect). PMID 16281084
25. [this protein] represses the expression of SERPINB5 by transcriptional regulation. PMID 16304843
26. [this protein] represses the expression of UCN by transcriptional regulation. PMID 23801677
27. [this protein] represses the expression of WEE1 by transcriptional regulation (indirect). PMID 16281084
28. [this protein] represses the expression of ZBTB46 by transcriptional regulation. PMID 30962287

Regulator: AR
Identifier: P10275
Protein name: Androgen receptor